Enzyme: 3-phosphoglyceroyl-phosphate---polyphosphate phosphotransferase
EC 2.7.4.17
Class: Transferases > Transferring phosphorus-containing groups > Phosphotransferases with a phosphate group as acceptor
Systematic name: 3-phospho-D-glyceroyl-phosphate:polyphosphate phosphotransferase
Also called: diphosphoglycerate-polyphosphate phosphotransferase; 1,3-diphosphoglycerate-polyphosphate phosphotransferase

Reaction
  3-phospho-D-glyceroyl phosphate + (phosphate)n = 3-phosphoglycerate + (phosphate)n+1

Reactions in KEGG
  3-Phospho-D-glyceroyl phosphate + Polyphosphate <=> 3-Phospho-D-glycerate + Polyphosphate (R02188)

Substrates
  3-phospho-D-glyceroyl phosphate; (phosphate)n

Products
  3-phosphoglycerate; (phosphate)n+1

History
  EC 2.7.4.17 created 1976

References
  Kulaev IS and Bobyk MA. Detection of a new enzyme in Neurospora crassa - 1,3-diphosphoglycerate:polyphosphatephosphotransferase. Biochemistry (Mosc) 36:356-359 (1971)
  Kulaev IS et al. Polyphosphate synthesizing enzymes in some fungi and bacteria. Biochemistry (Mosc) 36:791-796 (1971)
